MNXR110683: carotenoid psi-end group lyase (decyclizing)

Reaction: all-trans-neurosporene = alpha-zeacarotene
Mass and charge balanced.
EC numbers: 5.5.1.-; 5.5.1.18 (lycopene epsilon-cyclase)

The same reaction in each source database:
- KEGG R06960 (carotenoid psi-end group lyase (decyclizing)): all-trans-Neurosporene <=> alpha-Zeacarotene
- MetaCyc RXN-8040: all-trans neurosporene => alpha-zeacarotene
- ModelSEED rxn04769 (carotenoid psi-end group lyase (decyclizing); R06960): Neurosporene = alpha-Zeacarotene
- ModelSEED rxn24578 (RXN-8040.d; carotenoid psi-end group lyase (decyclizing)): Neurosporene = alpha-Zeacarotene
